Reaction: NDP-4-dehydro-6-deoxy-D-glucose + H2O = NDP-alpha-D-glucoses
Mass and charge balanced.
Compounds:
- NDP-4-dehydro-6-deoxy-D-glucose (MNXM588049; seedM:cpd27650), C11H16O13P2*2, charge -2, SMILES [*][C@@H]1[C@H](O)[C@@H](COP(=O)([O-])OP(=O)([O-])O[C@H]2O[C@H](C)C(=O)[C@H](O)[C@H]2O)O[C@H]1[*]
- H2O (WATER; mnx:WATER), H2O, charge 0, SMILES [H]O[H]
- NDP-alpha-D-glucoses (MNXM741135; seedM:cpd27652), C11H18O14P2*2, charge -2, SMILES [*][C@@H]1[C@H](O)[C@@H](COP(=O)([O-])OP(=O)([O-])O[C@H]2O[C@H](CO)[C@@H](O)[C@H](O)[C@H]2O)O[C@H]1[*]

The same reaction in each source database:
- ModelSEED: NDP-alpha-D-glucoses = H2O + NDP-4-dehydro-6-deoxy-D-glucose

Names: NDP-alpha-D-glucose 4,6-dehydratase; RXN-11990.c
EC numbers: 4.2.1.-
Source identifiers: ModelSEED rxn22295
MetaNetX MNXR176238
